MNXR171824: reaction in the MetaNetX namespace

Reaction: dihydrodigoxin + 2 Fe(III)-[cytochrome c] = 2 Fe(II)-[cytochrome c] + digoxin
Not balanced or not checked.
Compounds:
- dihydrodigoxin (MNXM101676; chebi:71002), C41H66O14, charge 0, SMILES C[C@H]1O[C@@H](O[C@H]2[C@@H](O)C[C@H](O[C@H]3[C@@H](O)C[C@H](O[C@H]4CC[C@@]5(C)[C@H](CC[C@@H]6[C@@H]5C[C@@H](O)[C@]5(C)[C@@H](C7COC(=O)C7)CC[C@]65O)C4)O[C@@H]3C)O[C@@H]2C)C[C@H](O)[C@@H]1O
- Fe(III)-[cytochrome c] (MNXM1090881; rheaG:14399)
- Fe(II)-[cytochrome c] (MNXM1090057; rheaG:10350)
- digoxin (MNXM1137715; chebi:145795), C41H63O14, charge -1, SMILES C[C@H]1O[C@@H](O[C@H]2[C@@H](O)C[C@H](O[C@H]3[C@@H](O)C[C@H](O[C@H]4CC[C@@]5(C)[C@H](CC[C@@H]6[C@@H]5C[C@@H](O)[C@]5(C)[C@@H](C7=CC(=O)O[CH-]7)CC[C@]65O)C4)O[C@@H]3C)O[C@@H]2C)C[C@H](O)[C@@H]1O

The same reaction in each source database:
- Rhea 62528: digoxin + 2 Fe(II)-[cytochrome c] + 3 H(+) = dihydrodigoxin + 2 Fe(III)-[cytochrome c]
